AminoDAHP <=> AminoDHQ + Orthophosphate
KEGG reaction R06592

Equation
AminoDAHP <=> AminoDHQ + Orthophosphate

Compounds
- Orthophosphate (C00009, H3PO4)
- AminoDAHP (C12106, C7H14NO9P)
- AminoDHQ (C12109, C7H11NO5)

Substrate-product pairs
- AminoDAHP / AminoDHQ (RC00847)

Pathways
- Biosynthesis of ansamycins (map01051)
- Biosynthesis of secondary metabolites (map01110)

Orthologs
- 5-deoxy-5-amino-3-dehydroquinate synthase (rifG, asm47, K16020)

Comment
- aminoDHQ synthase, RifG Asm47
